One subsystem of iCHOv1_DG44, a genome-scale metabolic model of Cricetulus griseus: 3 reactions.
The model file names no subsystems; reactions are grouped by the subsystem or pathway that their identifiers have in BiGG, VMH, KEGG or MetaCyc, so a group may be only a fragment of its pathway.

1. Phenylacetyl-CoA:L-glutamine alpha-N-phenylacetyltransferase, EC 2.3.1.14
   L-Glutamine + Phenylacetyl-CoA → CoA + Alpha-N-Phenylacetyl-L-glutamine  (cytosol)

2. Phenylacetaldehyde:NAD+ oxidoreductase Phenylalanine metabolism / Styrene degradation EC:1.2.1.5 EC:1.2.1.39
   H2O + NAD+ + Phenylacetaldehyde ⇌ 2 H+ + NADH + Phenylacetic acid  (mitochondria)

3. Aldehyde:NADP+ oxidoreductase Phenylalanine metabolism EC:1.2.1.5, EC 1.2.1.19
   H2O + NADP+ + Phenylacetaldehyde ⇌ 2 H+ + NADPH + Phenylacetic acid  (mitochondria)

Subsystem: Phenylalanine metabolism